A pathway in Rattus norvegicus.

Steps of the pathway (the order is not curated; it follows the arrows of the diagram):
1. 2.3.2.4 -> 5-Oxoproline
2. 5-Oxoproline -> L-Glutamate
3. Glutamate metabolism <-> L-Glutamate (dashed line)
4. Cysteine metabolism -> L-Cysteine (dashed line)
5. Gclc is linked to L-Glutamate
6. Gclc is linked to L-Cysteine
7. Amino acid metabolism -> L-Amino Acid (dashed line)
8. (5-L-Glutamyl)- L-amino acid -> L-Amino Acid
9. Ggtla1 (Ggt5) is linked to Glutathione
10. Glutathione -> Cysteinyl-Glycine
11. Cysteinyl-Glycine -> L-Cysteine
12. 1.8.1.13 -> Bis-g-glutamylcystine
13. Glutathione is linked to 6.3.1.8
14. 6.3.1.8 -> Glutamylcysteinyl-
15. 2.3.1.80 -> R-S-Mercapturonate
16. Anpep -> Glycine
17. Cyanoamino -> Glycine (dashed line)
18. RX is linked to Gstt2
19. Gstt2 is linked to utilization
20. Acetyl-CoA -> 2.3.1.80
21. Anpep is linked to R-S-Alanyl glycine
22. glycylspermidine is linked to 3.5.1.78
23. 2.3.2.4 -> L-Cysteine
24. 2.3.2.4 is linked to g-L-Glutamyl-L-cysteine
25. g-L-Glutamyl-L-cysteine is linked to 2.3.2.4
26. g-L-Glutamyl-L-cysteine is linked to Gss
27. Gss is linked to Glycine
28. Gss -> Glutathione
29. Gss is linked to g-L-Glutamyl-L-cysteine
30. Taurine and hypotaurine -> Taurine and hypotaurine (dashed line)
31. Taurine and hypotaurine -> L-Cysteine (dashed line)
32. Ggt1 -> L-Glutamate
33. Ggt1 is linked to R-S-Glutathione
34. Ggt1 -> R-S-Alanyl glycine
35. R-S-Glutathione is linked to Ggt1
36. R-S-Glutathione -> R-S-Glutathione

Also drawn, without a connecting line: Oplah; Gclm; Ggt1; 3.4.11.4; Ggtla1 (Ggt5); Gsr; Idh1; Gsta5 (Gsta1); 1.1.1.43; Gsta2; G6pdx; Gstt1; Gstm3; Gstm2; 1.5.4.1; 1.8.4.3; Gpx2; Gstm4 (Gstm3); 1.8.4.2; 1.8.5.1; Gpx1; 1.8.4.7; 2.8.1.3; Gpx4; 1.11.1.12; 1.8.4.1; Gpx3; 1.8.3.3; 1.8.4.4

Gene products (20): Anpep, Ggt1, Gpx3, G6pd, Idh1, Gsr, Gss, Gclc, Oplah, Gpx1, Gpx2, Gpx4, Gstm3, Gsta1, Gsta2, Gstm2, Gstt1, Gstt2, Ggt5, Gclm

Small molecules: Glutathione, Glycine, R-S-Alanyl glycine, L-Glutamate, 5-Oxoproline, L-Cysteine, Cysteinyl-Glycine, L-Amino Acid, Acetyl-CoA

Pathway name: Glutathione metabolism
Rattus norvegicus pathway, WikiPathways WP469
Classified as: glutathione metabolic pathway

Diagram labels: metabolism; g-Glutamyl; acid metabolism; Cycle; glutathione recycling; Gluthatione; NADPH; NADP+; R-S-Alanine; Glutathione utilization
Notes on components:
- Ggt1: (5-L-Glutamyl)-L-amino acid